Pou4f3 (MGI:MGI:102523)
Organism: Mus musculus
Type: Gene Ontology causal activity model

Annotated activities:
- Pou4f3 has DNA-binding transcription factor activity [PMID 15465029]
- Pou4f3 acts causally upstream of or within vestibulocochlear nerve development (results in development of utricle) [PMID 12585968]
- Pou4f3 acts causally upstream of or within neuron apoptotic process [PMID 9735355]
- Pou4f3 acts causally upstream of or within regulation of transcription by RNA polymerase II [PMID 15465029]
- Pou4f3 acts causally upstream of or within neuromuscular process controlling balance [PMID 11807038]
- Pou4f3 acts causally upstream of or within retinal ganglion cell axon guidance (occurs in brain; occurs in retinal ganglion cell) [PMID 11807038]
- Pou4f3 acts causally upstream of or within axon extension (occurs in retina; occurs in retinal ganglion cell) [PMID 11807038]
- Pou4f3 acts causally upstream of or within inner ear auditory receptor cell differentiation (occurs in cochlea; results in acquisition of features of auditory hair cell) [PMID 12585968]
- Pou4f3 acts causally upstream of or within inner ear morphogenesis [PMID 12585968]
- Pou4f3 acts causally upstream of or within sensory perception of sound [PMID 8637595]
- Pou4f3 acts causally upstream of or within vestibulocochlear nerve development (results in development of saccule) [PMID 12585968]
- Pou4f3 acts causally upstream of or within inner ear development [PMID 9256502]
- Pou4f3 acts causally upstream of or within inner ear auditory receptor cell differentiation (occurs in organ of Corti; results in acquisition of features of auditory hair cell) [PMID 8637595]
- Pou4f3 acts causally upstream of or within inner ear receptor cell differentiation [PMID 9256502]
Other statements:
- Pou4f3 (located in nucleus) [PMID 9735355]
- Pou4f3 (part of transcription regulator complex) [PMID 15465029]